MNXR162860: Triacylglycerol acylhydrolase (14:0/20:5(5Z,8Z,11Z,14Z,17Z)/14:0)

Reaction: 1,2-Diacyl-sn-glycerol(14:0/20:5(5Z,8Z,11Z,14Z,17Z)) (MNXM1091508) + tetradecanoate (MNXM314) = Triacylglycerol (14:0/20:5(5Z,8Z,11Z,14Z,17Z)/14:0) (MNXM1094162) + H2O (WATER)
Not balanced or not checked.
Compounds:
- 1,2-Diacyl-sn-glycerol(14:0/20:5(5Z,8Z,11Z,14Z,17Z)) (MNXM1091508; biggM:12dgr140205n3)
- tetradecanoate (MNXM314; chebi:30807), C14H27O2, charge -1, SMILES CCCCCCCCCCCCCC(=O)[O-]
- Triacylglycerol (14:0/20:5(5Z,8Z,11Z,14Z,17Z)/14:0) (MNXM1094162; biggM:tag140205n3140)
- H2O (WATER; mnx:WATER), H2O, charge 0, SMILES [H]O[H]

The same reaction in each source database:
- BiGG TAGAH_MYRS_EPA_MYRS_c (Triacylglycerol acylhydrolase (14:0/20:5(5Z,8Z,11Z,14Z,17Z)/14:0)): H+ + Tetradecanoate (n-C14:0) + 1,2-Diacyl-sn-glycerol(14:0/20:5(5Z,8Z,11Z,14Z,17Z)) = H2O H2O + Triacylglycerol (14:0/20:5(5Z,8Z,11Z,14Z,17Z)/14:0)
